CLIC1 (chloride intracellular channel 1)
Signalling relations curated in SPIKE. Organism: Homo sapiens.

Interacts with: ARF6 (Y2H) [PMID 17145710]; HLA-B (Y2H) [PMID 17145710, 17353931]; EPB41 (Y2H) [PMID 17145710, 17353931]; LSM1 (Y2H) [PMID 14667819, 17145710]; MCC (Y2H) [PMID 17145710]; IKBKE (Y2H) [PMID 17145710, 17353931]; TPRN (Y2H) [PMID 14667819]